Curated chemical-gene interactions, Comparative Toxicogenomics Database
Organism: Xenopus laevis

Interactions in context:
- SLC12A6 protein results in increased transport of the compound (PMID 11443066)

Compound: Bromides (MeSH D001965)
